Target: cyclin dependent kinase 5 regulatory subunit 1
Class: protein
Family: CDK5 regulatory proteins
Genes: human CDK5R1; mouse Cdk5r1; rat Cdk5r1

Ligands:
- Cdk5i (inhibitor, inhibition; pKd 6.8; human; PMID 37043533)